Type: synthetic organic

Targets:
1. colony stimulating factor 1 receptor [CSF1R] (inhibitor, inhibition; pIC50 9.0; human; PMID 24498562)
2. colony stimulating factor 1 receptor [CSF1R] (inhibitor, inhibition; pKd 8.5; human; PMID 32787110)
3. KIT proto-oncogene, receptor tyrosine kinase [KIT] (inhibitor, inhibition; pIC50 5.4; human; PMID 24498562)
4. platelet derived growth factor receptor beta [PDGFRB] (inhibitor, inhibition; pIC50 5.2; human; PMID 24498562)

Ligand: sotuletinib